Subunit: NRP2
Organism: Homo sapiens

Complexes listed under this subunit:
NRP2 x4, VEGFA x3 [PDB; PDB:5dn2]
NRP2 x2 [PDB; PDB:6tdb, PDB:8ivw, PDB:4qds, PDB:4qdq, PDB:2qqo]
NRP2-VEGFD complex, heparin dependent: VEGFD, NRP2 [CORUM, Compleat; PMID 16816121]
NRP2-VEGFC complex: NRP2 x2, VEGFC x2 [CORUM, Compleat, PDB; PMID 16816121; PDB:6tjt]